phosphohistidine phosphatase
Rhea reaction RHEA:47964

Enzyme classification: EC 3.9.1.3, phosphohistidine phosphatase
Equation: N(pros)-phospho-L-histidyl-[protein] + H2O = L-histidyl-[protein] + phosphate
Participants:
- N(pros)-phospho-L-histidyl-[protein]: GENERIC:9746; reactive part N(pros)-phospho-L-histidine residue (CHEBI:64837)
- H2O [water]: CHEBI:15377; formula H2O, charge 0; SMILES O
- L-histidyl-[protein]: GENERIC:9745; reactive part L-histidine residue (CHEBI:29979)
- phosphate [hydrogenphosphate]: CHEBI:43474; formula HO4P, charge -2; SMILES O=P([O-])([O-])O
Reaction SMILES (left to right): *N[C@@H](CC1=CN=CN1P(=O)([O-])[O-])C(*)=O.[H]O[H]>>*N[C@@H](CC1=CNC=N1)C(*)=O.O=P([O-])([O-])O
Status: approved, chemically balanced.
Gene Ontology function: GO:0101006 protein histidine phosphatase activity
Cross-references: MetaCyc RXN-17131; MetaCyc RXN-17133; KEGG R11258

Enzymes curated in Swiss-Prot (6 proteins, 6 organisms):
- Homo sapiens (Human): PHPT1, 14 kDa phosphohistidine phosphatase (Q9NRX4; experimental; PMID:19836471, PMID:25574816)
- Oryctolagus cuniculus (Rabbit): PHPT1, 14 kDa phosphohistidine phosphatase (P83468; experimental; PMID:12468887)
- Sus scrofa (Pig): PHPT1, 14 kDa phosphohistidine phosphatase (P59083; experimental; PMID:12383260)
- Bos taurus (Bovine): PHPT1, 14 kDa phosphohistidine phosphatase (Q32PA4; by similarity)
- Mus musculus (Mouse): Phpt1, 14 kDa phosphohistidine phosphatase (Q9DAK9; by similarity)
- Pongo abelii (Sumatran orangutan) (Pongo pygmaeus abelii): PHPT1, 14 kDa phosphohistidine phosphatase (Q5R8L6; by similarity)

Literature: PMID:12468887, PMID:17200567, PMID:12383260, PMID:25574816, PMID:19836471
